Ortholog: PmbA protein
KEGG ortholog K03592
Symbol: pmbA

## Functional classification
- KEGG Orthology (KO) > Brite Hierarchies > Protein families: metabolism > Peptidases and inhibitors
- Peptidases and inhibitors > Peptidases of unknown catalytic type > Family U62

## Genes in model organisms
- Escherichia coli K-12 MG1655: tldE
- Pseudomonas aeruginosa PAO1: pmbA
- Synechocystis sp. PCC 6803: sll0887, pmbA

## Cross-references
- COG: COG0312

## References
- Murayama N et al. Evidence for involvement of Escherichia coli genes pmbA, csrA and a previously unrecognized gene tldD, in the control of DNA gyrase by letD (ccdB) of sex factor F. J Mol Biol 256:483-502 (1996) PMID:8604133
- Allali N et al. The highly conserved TldD and TldE proteins of Escherichia coli are involved in microcin B17 processing and in CcdA degradation. J Bacteriol 184:3224-31 (2002) doi:10.1128/JB.184.12.3224-3231.2002
